Organism: Campylobacter jejuni subsp. doylei 269.97
EC: 1.17.7.3
Specific function: Converts 2C-methyl-D-erythritol 2,4-cyclodiphosphate (ME-2,4cPP) into 1-hydroxy-2-methyl-2-(E)-butenyl 4-diphosphate.
Domains: GcpE (PF04551)

## Pathways
Biosynthesis of secondary metabolites (map01110); isopentenyl diphosphate biosynthesis via DXP pathway; Terpenoid backbone biosynthesis (map00900)

## Associated metabolites
2-C-Methyl-D-erythritol

## Gene Ontology
Biological process: terpenoid biosynthetic process; isopentenyl diphosphate biosynthetic process, methylerythritol 4-phosphate pathway
Molecular function: 4 iron, 4 sulfur cluster binding; iron ion binding; 4-hydroxy-3-methylbut-2-en-1-yl diphosphate synthase activity

Protein: 4-hydroxy-3-methylbut-2-en-1-yl diphosphate synthase (flavodoxin) (gene ISPG, UniProt A7H4D8, HMDBP12254); also called 1-hydroxy-2-methyl-2-(E)-butenyl 4-diphosphate synthase